EC 2.4.2.4: thymidine phosphorylase (BRENDA) (part 4 of 13)
Reaction: thymidine + phosphate = thymine + 2-deoxy-alpha-D-ribose 1-phosphate
Inhibitors (-) in Homo sapiens: (3-benzyl-2,4,5-trioxoimidazolidin-1-yl)acetic acid [Bera 2016]; 1-(2-phenylethyl)imidazolidine-2,4,5-trione [Bera 2016]; 1-benzylimidazolidine-2,4,5-trione [Bera 2016]; 1-[(2-methylphenyl)methyl]imidazolidine-2,4,5-trione [Bera 2016]; 2-(3,4-dichlorophenyl)-5-sulfanylidene-5,6-dihydro[1,2,4]triazolo[1,5-a][1,3,5]triazin-7(4H)-one [Bera 2016]; 2-(3,4-dihydroxyphenyl)quinazolin-4(3H)-one [Bera 2016]; 2-(diphenylmethyl)-5-sulfanylidene-5,6-dihydro[1,2,4]triazolo[1,5-a][1,3,5]triazin-7(4H)-one [Bera 2016]; 2-phenylquinazolin-4(3H)-one [Bera 2016]; 2-[(3,4-dichlorophenyl)methyl]-5-sulfanylidene-5,6-dihydro[1,2,4]triazolo[1,5-a][1,3,5]triazin-7(4H)-one [Bera 2016]; 2-[[(5-chloro-2-methylidene-6-oxo-1,2,3,6-tetrahydropyrimidin-4-yl)methyl]sulfanyl]-7-phenyl-2,3-dihydropyrazolo[1,5-a][1,3,5]triazin-4(1H)-one [Bera 2016]; 3,3'-(1,3,4-oxadiazole-2,5-diyl)dipyridine [Bera 2016]; 3-(3-benzyl-2,4,5-trioxoimidazolidin-1-yl)propanamide [Bera 2016]; 3-benzyl-1H-2-benzopyran-1-one [Bera 2016]; 3-[(2-methoxy-6-nitroanilino)methyl]-5-(4-methylphenyl)-1,3,4-oxadiazole-2(3H)-thione [Bera 2016]; 3-[(2-methylphenyl)methyl]-1H-2-benzopyran-1-one [Bera 2016]; 3-[(3,4-dimethylanilino)methyl]-5-phenyl-1,3,4-oxadiazole-2(3H)-thione [Bera 2016]; 3-[(E)-[(2,4-dichlorophenyl)imino]methyl]-4H-1-benzopyran-4-one [Bera 2016]; 3-[(E)-[(3-methoxy-4-methylphenyl)imino]methyl]-4H-1-benzopyran-4-one [Bera 2016]; 3-[2,4,5-trioxo-3-(2-phenylethyl)imidazolidin-1-yl]propanamide [Bera 2016]; 3-[3-[(2-methylphenyl)methyl]-2,4,5-trioxoimidazolidin-1-yl]propanamide [Bera 2016]; 4-oxo-4H-1-benzopyran-3-carbaldehyde [Bera 2016]; 4-[(Z)-[(3-hydroxynaphthalen-2-yl)methylidene]amino]-1,5-dimethyl-2-phenylpyrazolidin-3-one [Bera 2016]; 5-(4-hydroxyphenyl)-1,3,4-oxadiazole-2(3H)-thione [Bera 2016]; 5-(benzylsulfanyl)-2-phenyl-5,6-dihydro[1,2,4]triazolo[1,5-a][1,3,5]triazin-7(4H)-one [Bera 2016]; 5-(methylsulfanyl)-2-phenyl-5,6-dihydro[1,2,4]triazolo[1,5-a][1,3,5]triazin-7(4H)-one [Bera 2016]; 5-chloro-6-[([4-oxo-8-[4-(pentafluoro-lambda6-sulfanyl)phenyl]-1,2,3,4-tetrahydropyrazolo[1,5-a][1,3,5]triazin-2-yl]sulfanyl)methyl]pyrimidine-2,4(1H,3H)-dione [Bera 2016]; 5-phenyl-1,3,4-oxadiazole-2(3H)-thione [Bera 2016]; 5-[(E)-[2-(quinoxalin-2-yl)hydrazinylidene]methyl]benzene-1,2,4-triol [Bera 2016]; 7-(4-tert-butylphenyl)-2-sulfanylidene-2,3-dihydropyrazolo[1,5-a][1,3,5]triazin-4(1H)-one [Bera 2016]; 7-(4-tert-butylphenyl)-2-[[(5-chloro-2-methylidene-6-oxo-1,2,3,6-tetrahydropyrimidin-4-yl)methyl]sulfanyl]-2,3-dihydropyrazolo[1,5-a][1,3,5]triazin-4(1H)-one [Bera 2016]
Inhibitors (-) in Homo sapiens: 7-(methylsulfanyl)-2-phenyl-6,7-dihydro[1,2,4]triazolo[1,5-a][1,3,5]triazin-5(4H)-one [Bera 2016]; 7-phenyl-2-sulfanylidene-2,3-dihydropyrazolo[1,5-a][1,3,5]triazin-4(1H)-one [Bera 2016]; 7-phenylpyrazolo[1,5-a][1,3,5]triazine-2,4(1H,3H)-dione [Bera 2016]; 8-phenyl-2-sulfanylidene-2,3-dihydropyrazolo[1,5-a][1,3,5]triazin-4(1H)-one [Bera 2016]; 8-[4-(pentafluoro-lambda6-sulfanyl)phenyl]-2-sulfanylidene-2,3-dihydropyrazolo[1,5-a][1,3,5]triazin-4(1H)-one [Bera 2016]; ethyl (3-benzyl-2,4,5-trioxoimidazolidin-1-yl)acetate [Bera 2016]; ethyl [2,4,5-trioxo-3-(2-phenylethyl)imidazolidin-1-yl]acetate [Bera 2016]; ethyl [3-[(2-methylphenyl)methyl]-2,4,5-trioxoimidazolidin-1-yl]acetate [Bera 2016]; an array of structurally diverse non-nucleobase derivatives has been designed, synthesized, and established as promising TP inhibitors, structure-function analysis, docking studies, overview. Analysis of oxadiazole and imidazolidine derivatives, pyrazolone and pyrazolo [1,5-a] [1,3,5]triazine analogues, 1,2,4-triazolo [1,5-a] [1,3,5]triazine analogues, quinazoline and quinoxaline derivatives, chromone and isocoumarin derivatives, and plant glycosides [Bera 2016]; N-(4-oxo-2-sulfanylidene-8-[[4-(trifluoromethyl)phenyl]methyl]-1,2,3,4-tetrahydropyrazolo[1,5-a][1,3,5]triazin-7-yl)thiourea [Bera 2016]; N-(8-benzyl-4-oxo-2-sulfanylidene-1,2,3,4-tetrahydropyrazolo[1,5-a][1,3,5]triazin-7-yl)thiourea [Bera 2016]; symplocomoside [Bera 2016]; symponoside [Bera 2016]; TFT (designated TAS-102) [Bera 2016]; thymine (the substrate is a non-competitive inhibitor of the enzyme) [Bera 2016]; TP65 [Bera 2016]; TPI [Bera 2016, Zhao 2018]; [2,4,5-trioxo-3-(2-phenylethyl)imidazolidin-1-yl]acetic acid [Bera 2016]; [3-[(2-methylphenyl)methyl]-2,4,5-trioxoimidazolidin-1-yl]acetic acid [Bera 2016]; (E)-1-((2-fluorophenyl)(hydroxyimino)methyl)-5-iodopyrimidine-2,4(1H,3H)-dione [Zhao 2018]; (E)-1-((4-chlorophenyl)(hydroxyimino)methyl)-5-iodopyrimidine-2,4(1H,3H)-dione [Zhao 2018]; (E)-1-((4-ethylphenyl)(hydroxyimino)methyl)-5-iodopyrimidine-2,4(1H,3H)-dione [Zhao 2018]; (E)-1-((4-fluorophenyl)(hydroxyimino)methyl)-5-iodopyrimidine-2,4(1H,3H)-dione [Zhao 2018]; (E)-1-((hydroxyimino)(3-methoxyphenyl)methyl)-5-iodopyrimidine-2,4(1H,3H)-dione [Zhao 2018]; (E)-1-((hydroxyimino)(4-methoxyphenyl)methyl)-5-iodopyrimidine-2,4(1H,3H)-dione [Zhao 2018]; (E)-1-((hydroxyimino)(p-tolyl)methyl)-5-iodopyrimidine-2,4(1H,3H)-dione [Zhao 2018]; (E)-1-((hydroxyimino)(phenyl)methyl)-5-iodopyrimidine-2,4(1H,3H)-dione [Zhao 2018]
Inhibitors (-) in Homo sapiens: (Z)-1-((2-fluorophenyl)(hydroxyimino)methyl)-6-methylpyrimidine-2,4(1H,3H)-dione [Zhao 2018]; (Z)-1-((3,4-dichlorophenyl)(hydroxyimino)methyl)-6-methylpyrimidine-2,4(1H,3H)-dione [Zhao 2018]; (Z)-1-((3-fluorophenyl)(hydroxyimino)methyl)-6-methylpyrimidine-2,4(1H,3H)-dione [Zhao 2018]; (Z)-1-((4-bromophenyl)(hydroxyimino)methyl)-6-methylpyrimidine-2,4(1H,3H)-dione [Zhao 2018]; (Z)-1-((4-chlorophenyl)(hydroxyimino)methyl)-6-methylpyrimidine-2,4(1H,3H)-dione [Zhao 2018]; (Z)-1-((4-ethylphenyl)(hydroxyimino)methyl)-6-methylpyrimidine-2,4(1H,3H)-dione [Zhao 2018]; (Z)-1-((4-fluorophenyl)(hydroxyimino)methyl)-6-methylpyrimidine-2,4(1H,3H)-dione [Zhao 2018]; (Z)-1-((hydroxyimino)(3-methoxyphenyl)methyl)-6-methylpyrimidine-2,4(1H,3H)-dione [Zhao 2018]; (Z)-1-((hydroxyimino)(4-methoxyphenyl)methyl)-6-methylpyrimidine-2,4(1H,3H)-dione [Zhao 2018]; (Z)-1-((hydroxyimino)(m-tolyl)methyl)-6-methylpyrimidine-2,4(1H,3H)-dione [Zhao 2018]; (Z)-1-((hydroxyimino)(p-tolyl)methyl)-6-methylpyrimidine-2,4(1H,3H)-dione [Zhao 2018]; (Z)-1-((hydroxyimino)(phenyl)methyl)-6-methylpyrimidine-2,4(1H,3H)-dione [Zhao 2018]; (Z)-1-((hydroxyimino)(thiophen-2-yl)methyl)-6-methylpyrimidine-2,4(1H,3H)-dione [Zhao 2018]; 1-((methoxyimino)(phenyl)methyl)-6-methylpyrimidine-2,4(1H,3H)-dione [Zhao 2018]; 1-benzoyl-6-methylpyrimidine-2,4(1H,3H)-dione [Zhao 2018]; synthesis and biological evaluation of 1-(aryl-aldehyde-oxime)uracil derivatives as a class of thymidine phosphorylase inhibitors, molecular docking and binding energies, overview. The crystal structure of thymidine phosphorylase (PDB ID 1UOU) is used as protein receptor in molecular docking [Zhao 2018]; 5-fluorouracil (5FU, 5-fluorouracil pharmacodynamics, overview. 5FU catabolism is driven by the activity of dihydropyrimidine dehydrogenase (DPD). The expression of the enzymes orotate phosphoribosyl transferase (OPRT), TK, TP, TS and DPD has been demonstrated to influence 5FU activity both in in vitro and in vivo models. 5-Fluoro-2'-deoxyuridine (FUdR), an active antiblastic drug as it can be converted to FdUMP by thymidine kinase (TK), resulting in thymidylate synthase (TS) blockade. FUdR can be hydrolyzed by TP completing the three-step process from capecitabine to 5FU) [Tampellini 2018]; TAS-102 (is a combination of trifluridine (FTD, a fluorinated thymidine analogue) and tipiracil hydrochloride (TPI, a TP inhibitor) at a 1:0.5 molar ratio. The FTD monophosphate metabolite trifluoromethyl deoxyuridine 5'-monophosphate inhibits TS by binding to its active site, but the inhibition is rapidly reversible. Phosphorylation of trifluoromethyl deoxyuridine 5'-monophosphate results in the formation of trifluoromethyl deoxyuridine 5'-triphosphate that is misincorporated into DNA. Importantly, the concentration of FTD incorporated into DNA is approximately 300fold higher than that of 5FU. FTD is rapidly degraded by TP to its inactive metabolite (5-trifluoromethyl-2,4(1H,3H)-pyrimidinedione). Thus, the main mechanism of action of TAS-102 is its misincorporation into DNA. Tipiracil inhibits the main catabolic pathway of the drug, thus enhancing its half-life and cytotoxicity) [Tampellini 2018]
Inhibitors (-) in Homo sapiens: tipiracil hydrochloride (TPI) [Tampellini 2018]; trifluridine (FTD, is rapidly degraded by TP to its inactive metabolite, 5-trifluoromethyl-2,4(1H,3H)-pyrimidinedione) [Tampellini 2018]; 2-deoxy-alpha-D-ribose 1-phosphate (dRib-1-P , a non-competitive product inhibitor of the forward reaction, in the reverse reaction, dRib-1-P enhanced the binding of thymine) [Oh 2019]; thymidine (yields a non-competitive inhibition pattern in agreement with a random mechanism) [Oh 2019]; thymine (thymine is a product activator, but becomes a substrate inhibitor at concentrations eight times higher than its Km. Thymine is an effector rather than a product inhibitor) [Oh 2019]; 1H-pyrrolo[2,3-d]pyrimidine-2,4(3H,7H)-dione [de Moura Sperotto 2019]; 5-bromo-6-[[(1,3-dihydroxypropan-2-yl)amino]methyl]pyrimidine-2,4(1H,3H)-dione [de Moura Sperotto 2019]; 5-bromo-6-[[(2,3-dihydroxypropyl)amino]methyl]pyrimidine-2,4(1H,3H)-dione [de Moura Sperotto 2019]; 5-bromo-6-[[(2-hydroxyethyl)amino]methyl]pyrimidine-2,4(1H,3H)-dione [de Moura Sperotto 2019]; 5-chloro-6-[[(1,3-dihydroxypropan-2-yl)amino]methyl]pyrimidine-2,4(1H,3H)-dione [de Moura Sperotto 2019]; 5-chloro-6-[[(2-hydroxyethyl)amino]methyl]pyrimidine-2,4(1H,3H)-dione [de Moura Sperotto 2019]; 5-iodo-6-[[(piperidin-1-yl)amino]methyl]pyrimidine-2,4(1H,3H)-dione [de Moura Sperotto 2019]; 6-(((1,3-dihydroxypropan-2-yl)amino)methyl)-5-iodopyrimidine-2,4(1H,3H)-dione (the inhibitor shows a noncompetitive inhibition mode with both thymidine and inorganic phosphate substrates. Effect of 8g on cell viabilities of different cancer cell lines, overview) [de Moura Sperotto 2019]; 6-amino-5-bromopyrimidine-2,4(1H,3H)-dione [de Moura Sperotto 2019]; 6-[(dimethylamino)methyl]-5-iodopyrimidine-2,4(1H,3H)-dione [de Moura Sperotto 2019]; 6-[(dipentylamino)methyl]-5-iodopyrimidine-2,4(1H,3H)-dione [de Moura Sperotto 2019]; 6-[(dipropylamino)methyl]-5-iodopyrimidine-2,4(1H,3H)-dione [de Moura Sperotto 2019]; 6-[[(2,3-dihydroxypropyl)(methyl)amino]methyl]-5-iodopyrimidine-2,4(1H,3H)-dione [de Moura Sperotto 2019]; 6-[[(2-hydroxyethyl)amino]methyl]-5-iodopyrimidine-2,4(1H,3H)-dione [de Moura Sperotto 2019]; 6-[[bis(2-ethoxyethyl)amino]methyl]-5-iodopyrimidine-2,4(1H,3H)-dione [de Moura Sperotto 2019]; designed as transition-state analogues by mimicking the oxacarbenium ion, the pyrimidine-2,4-diones are synthesized and evaluated as inhibitors of hTP activity, kinetic mechanisms for the most potent molecule and evaluation of the interaction mode using molecular docking, overview [de Moura Sperotto 2019]
Inhibitors (-) in Homo sapiens: (Z)-N'-((4-chloro-2-oxo-4a,8a-dihydro-2H-chromen-3-yl)methylene)-2-oxo-1,2,4a,8a-tetrahydroquinoline-6-carbohydrazide [Zaman 2019b]; 3-(3-(quinoxalin-2-yl)thiazolo[2,3-c][1,2,4]triazol-5-yl)benzene-1,2-diol [Zaman 2019b]; 4-(2,5-difluorobenzyl)-N-(4-(trifluoromethyl)phenyl)piperazine-1-carbothioamide [Zaman 2019b]; 4-(5-(isoquinolin-3-yl)-1,3,4-oxadiazol-2-yl)-N'-(1-(4-nitrophenyl)ethylidene)benzohydrazide [Zaman 2019b]; 4-(5-(isoquinolin-3-yl)-1,3,4-oxadiazol-2-yl)-N'-(2,3,4-trihydroxybenzylidene)benzohydrazide [Zaman 2019b]; 4-(5-(isoquinolin-3-yl)-1,3,4-oxadiazol-2-yl)-N'-(2,3,4-trimethoxybenzylidene)benzohydrazide [Zaman 2019b]; 4-(5-(isoquinolin-3-yl)-1,3,4-oxadiazol-2-yl)-N'-(2-nitrobenzylidene)benzohydrazide [Zaman 2019b]; 4-(5-(isoquinolin-3-yl)-1,3,4-oxadiazol-2-yl)-N'-(3,4,5-trimethoxybenzylidene)benzohydrazide [Zaman 2019b]; 4-(5-(isoquinolin-3-yl)-1,3,4-oxadiazol-2-yl)-N'-(4-(phenoxymethyl)benzylidene)benzohydrazide [Zaman 2019b]; synthesis of isoquinoline-base-oxadiazole derivatives as potent inhibitors of thymidine phosphorylase and molecular docking study, overview. Twenty derivatives of isoquinoline bearing oxadiazole are characterized through different spectroscopic techniques such as HREI-MS, 1H-NMR and 13C-NMR and evaluated for thymidine phosphorylase inhibition, structure-activity relationships study [Zaman 2019b]; N'-(2,4-dichlorobenzylidene)-4-(5-(isoquinolin-3-yl)-1,3,4-oxadiazol-2-yl)benzohydrazide [Zaman 2019b]; N'-(2-cyanobenzylidene)-4-(5-(isoquinolin-3-yl)-1,3,4-oxadiazol-2-yl)benzohydrazide [Zaman 2019b]; N'-(2-hydroxy-3-methoxybenzylidene)-4-(5-(isoquinolin-3-yl)-1,3,4-oxadiazol-2-yl)benzohydrazide [Zaman 2019b]; N'-(3,5-dichloro-2-hydroxybenzylidene)-4-(5-(isoquinolin-3-yl)-1,3,4-oxadiazol-2-yl)benzohydrazide [Zaman 2019b]; N'-(3-aminobenzylidene)-4-(5-(isoquinolin-3-yl)-1,3,4-oxadiazol-2-yl)benzohydrazide [Zaman 2019b]; N'-(3-cyanobenzylidene)-4-(5-(isoquinolin-3-yl)-1,3,4-oxadiazol-2-yl)benzohydrazide [Zaman 2019b]; N'-(3-hydroxy-4-methoxybenzylidene)-4-(5-(isoquinolin-3-yl)-1,3,4-oxadiazol-2-yl)benzohydrazide [Zaman 2019b]; N'-(4-(dimethylamino)benzylidene)-4-(5-(isoquinolin-3-yl)-1,3,4-oxadiazol-2-yl)benzohydrazide [Zaman 2019b]; N'-(4-chlorobenzylidene)-4-(5-(isoquinolin-3-yl)-1,3,4-oxadiazol-2-yl)benzohydrazide [Zaman 2019b]; N'-(4-cyanobenzylidene)-4-(5-(isoquinolin-3-yl)-1,3,4-oxadiazol-2-yl)benzohydrazide [Zaman 2019b]; N'-(4-hydroxy-3,5-dimethoxybenzylidene)-4-(5-(isoquinolin-3-yl)-1,3,4-oxadiazol-2-yl)benzohydrazide [Zaman 2019b]
Inhibitors (-) in Homo sapiens: N'-(4-hydroxy-3-methoxybenzylidene)-4-(5-(isoquinolin-3-yl)-1,3,4-oxadiazol-2-yl)benzohydrazide [Zaman 2019b]; N'-(5-bromo-2-methoxybenzylidene)-4-(5-(isoquinolin-3-yl)-1,3,4-oxadiazol-2-yl)benzohydrazide [Zaman 2019b]; N'-(anthracen-9-ylmethylene)-4-(5-(isoquinolin-3-yl)-1,3,4-oxadiazol-2-yl)benzohydrazide [Zaman 2019b]; (E)-2-(2-chlorophenyl)-5-styryl-1,3,4-oxadiazole [Bajaj 2021]; (E)-2-(4-chlorophenyl)-5-styryl-1,3,4-oxadiazole [Bajaj 2021]; (E)-2-phenyl-5-styryl-1,3,4-oxadiazole [Bajaj 2021]; 2,5-bis(2-chlorophenyl)-1,3,4-oxadiazole [Bajaj 2021]; 2,5-bis(2-fluorophenyl)-1,3,4-oxadiazole [Bajaj 2021]; 2,5-bis(4-chlorophenyl)-1,3,4-oxadiazole [Bajaj 2021]; 2,5-di((E)-styryl)-1,3,4-oxadiazole [Bajaj 2021]; 2-(2-chlorophenyl)-5-(2-fluorophenyl)-1,3,4-oxadiazole [Bajaj 2021]; 2-(2-chlorophenyl)-5-(2-methoxyphenyl)-1,3,4-oxadiazole [Bajaj 2021]; 2-(2-chlorophenyl)-5-(4-chlorophenyl)-1,3,4-oxadiazole [Bajaj 2021]; 2-(2-chlorophenyl)-5-(4-nitrophenyl)-1,3,4-oxadiazole [Bajaj 2021]; 2-(2-chlorophenyl)-5-phenyl-1,3,4-oxadiazole [Bajaj 2021]; 2-(4-chlorophenyl)-5-(2-fluorophenyl)-1,3,4-oxadiazole [Bajaj 2021]; 2-(4-chlorophenyl)-5-(2-methoxyphenyl)-1,3,4-oxadiazole [Bajaj 2021]; 2-(4-chlorophenyl)-5-(4-nitrophenyl)-1,3,4-oxadiazole [Bajaj 2021]; 2-(4-chlorophenyl)-5-phenyl-1,3,4-oxadiazole [Bajaj 2021]; 4-(5-(2-chlorophenyl)-1,3,4-oxadiazol-2-yl)aniline [Bajaj 2021]; 4-(5-(4-chlorophenyl)-1,3,4-oxadiazol-2-yl)aniline [Bajaj 2021]; tipiracil (selective inhibitor) [Li 2021]
Ki in Homo sapiens: 0.0011 mM for 5-Bromouracil (tumor tissue) [Miszczak-Zaborska 1997]; 0.0051 mM for 5-Nitrouracil (tumor tissue) [Miszczak-Zaborska 1997]; 0.006 mM for 5-Bromouracil (normal tissue) [Miszczak-Zaborska 1997]; 0.021 mM for 4,6-dihydroxy-5-nitropyrimidine (tumor tissue) [Miszczak-Zaborska 1997]; 0.0253 mM for 5-Nitrouracil (normal tissue) [Miszczak-Zaborska 1997]; 0.043 mM for 5-fluorouracil (tumor tissue) [Miszczak-Zaborska 1997]; 0.0728 mM for 5-fluorouracil (normal tissue) [Miszczak-Zaborska 1997]; 0.075 mM for 6-benzyl-2-thiouracil (tumor tissue) [Miszczak-Zaborska 1997]; 0.088 mM for 6-aminouracil (tumor tissue) [Miszczak-Zaborska 1997]; 0.127 mM for allyloxymethylthymine (tumor tissue) [Miszczak-Zaborska 1997]; 0.1286 mM for allyloxymethylthymine (normal tissue) [Miszczak-Zaborska 1997]; 0.13 mM for 6-aminouracil (normal tissue) [Miszczak-Zaborska 1997]; 0.137 mM for 6-benzyl-2-thiouracil (normal tissue) [Miszczak-Zaborska 1997]; 0.158 mM for Uracil (tumor tissue) [Miszczak-Zaborska 1997]; 0.211 mM for 4,6-dihydroxy-5-nitropyrimidine (normal tissue) [Miszczak-Zaborska 1997]; 0.0034 mM for 6-amino-5-chlorouracil [Miyadera 1995b]; 0.000165 mM for 6-(2-aminoethyl)amine-5-chlorouracil [Klein 2001]; 0.00002 mM for 5-chloro-6-[1-(imminopyrrolidinyl)methyl]uracil hydrochloride [Focher 2001]; 2-5 mM for NSC 65043 [McNally 2003]; 0.000002 mM for 5-chloro-6-[1-(2-iminopyrrolidinyl)methyl] uracil hydrochloride [Akiyama 2004]; 0.00002 mM for thymidine phosphorylase inhibitor [De Bruin 2004]; 0.017 mM for 5-chloro-6-(2-iminopyrrolidin-1-yl)methyl-2,4(1H,3H)-pyrimidinedione hydrochloride (in 50 mM Tris, 1 mM EDTA, pH 7.4, at 37°C) [Temmink 2007]; 0.000236 mM for (4xi)-5-methyl-2',3'-O-[(1R)-2-phosphonoethylidene]cytidine [Allan 2006]; 0.00105 mM for [[(2S,3aR,6aR)-6-(4-amino-5-methyl-2-oxopyrimidin-1(2H)-yl)-4-(hydroxymethyl)hexahydrofuro[3,4-b]furan-2-yl]methyl]phosphonic acid [Allan 2006]; 0.00803 mM for [[(2S,3aR,6aS)-4-(4-amino-5-methyl-2-oxopyrimidin-1(2H)-yl)-6-(hydroxymethyl)hexahydrofuro[3,4-b]furan-2-yl]methyl]phosphonic acid [Allan 2006]; 0.0334 mM for [[(2R,3aR,6aR)-6-(4-amino-5-methyl-2-oxopyrimidin-1(2H)-yl)-4-(hydroxymethyl)hexahydrofuro[3,4-b]furan-2-yl]methyl]phosphonic acid [Allan 2006]; 0.0435 mM for (4xi)-2',3'-O-[(1R)-2-carboxyethylidene]-5-methylcytidine [Allan 2006]; 0.0000013 mM for 5-chloro-6-(2-iminopyrrolidin-1-yl)methyl-2,4-(1H,3H)-pyrimidine (enzyme purified from V79 cells, in 20 mM Bis-Tris-HCl (pH 6.4), at 37°C) [Nencka 2007]
Ki in Homo sapiens: 0.0000021 mM for 5-chloro-6-(2-iminopyrrolidin-1-yl)methyl-2,4-(1H,3H)-pyrimidine (enzyme purified from placenta, in 20 mM Bis-Tris-HCl (pH 6.4), at 37°C) [Nencka 2007]; 0.0002 mM for 6-chloro-5-cyclopent-1-en-1-yluracil (enzyme purified from V79 cells, in 20 mM Bis-Tris-HCl (pH 6.4), at 37°C) [Nencka 2007]; 0.0002 mM for 5-benzyl-6-chloropyrimidine-2,4(1H,3H)-dione (enzyme purified from V79 cells, in 20 mM Bis-Tris-HCl (pH 6.4), at 37°C) [Nencka 2007]; 0.00028 mM for 6-chloro-5-(2-thienyl)pyrimidine-2,4(1H,3H)-dione (enzyme purified from V79 cells, in 20 mM Bis-Tris-HCl (pH 6.4), at 37°C) [Nencka 2007]; 0.00029 mM for 6-chloro-5-cyclopent-1-en-1-yluracil (enzyme purified from placenta, in 20 mM Bis-Tris-HCl (pH 6.4), at 37°C) [Nencka 2007]; 0.0004 mM for 6-chloro-5-phenylpyrimidine-2,4(1H,3H)-dione (enzyme purified from V79 cells, in 20 mM Bis-Tris-HCl (pH 6.4), at 37°C) [Nencka 2007]; 0.00041 mM for 6-chloro-5-[(1E)-pent-1-en-1-yl]pyrimidine-2,4(1H,3H)-dione (enzyme purified from V79 cells, in 20 mM Bis-Tris-HCl (pH 6.4), at 37°C) [Nencka 2007]; 0.00042 mM for 6-chloro-5-cyclohex-1-en-1-ylpyrimidine-2,4(1H,3H)-dione (enzyme purified from V79 cells, in 20 mM Bis-Tris-HCl (pH 6.4), at 37°C) [Nencka 2007]; 0.00043 mM for 6-chloro-5-phenylpyrimidine-2,4(1H,3H)-dione (enzyme purified from placenta, in 20 mM Bis-Tris-HCl (pH 6.4), at 37°C) [Nencka 2007]; 0.00047 mM for 6-fluoro-5-phenylpyrimidine-2,4(1H,3H)-dione (enzyme purified from placenta, in 20 mM Bis-Tris-HCl (pH 6.4), at 37°C) [Nencka 2007]; 0.00049 mM for 6-chloro-5-[(1E)-1-ethylprop-1-en-1-yl]pyrimidine-2,4(1H,3H)-dione (enzyme purified from V79 cells, in 20 mM Bis-Tris-HCl (pH 6.4), at 37°C) [Nencka 2007]; 0.0005 mM for 6-fluoro-5-phenylpyrimidine-2,4(1H,3H)-dione (enzyme purified from V79 cells, in 20 mM Bis-Tris-HCl (pH 6.4), at 37°C) [Nencka 2007]; 0.00054 mM for 6-chloro-5-(2-thienyl)pyrimidine-2,4(1H,3H)-dione (enzyme purified from placenta, in 20 mM Bis-Tris-HCl (pH 6.4), at 37°C) [Nencka 2007]; 0.00063 mM for 5-[(1E)-but-1-en-1-yl]-6-chloropyrimidine-2,4(1H,3H)-dione (enzyme purified from V79 cells, in 20 mM Bis-Tris-HCl (pH 6.4), at 37°C) [Nencka 2007]; 0.00071 mM for 6-chloro-5-(4-fluorophenyl)pyrimidine-2,4(1H,3H)-dione (enzyme purified from V79 cells, in 20 mM Bis-Tris-HCl (pH 6.4), at 37°C) [Nencka 2007]; 0.00075 mM for 6-chloro-5-cyclohex-1-en-1-ylpyrimidine-2,4(1H,3H)-dione (enzyme purified from placenta, in 20 mM Bis-Tris-HCl (pH 6.4), at 37°C) [Nencka 2007]; 0.00091 mM for 6-chloro-5-[(1E)-1-ethylprop-1-en-1-yl]pyrimidine-2,4(1H,3H)-dione (enzyme purified from placenta, in 20 mM Bis-Tris-HCl (pH 6.4), at 37°C) [Nencka 2007]
Ki in Homo sapiens: 0.00091 mM for 6-chloro-5-[(1E)-pent-1-en-1-yl]pyrimidine-2,4(1H,3H)-dione (enzyme purified from placenta, in 20 mM Bis-Tris-HCl (pH 6.4), at 37°C) [Nencka 2007]; 0.00092 mM for 5-[(1E)-but-1-en-1-yl]-6-chloropyrimidine-2,4(1H,3H)-dione (enzyme purified from placenta, in 20 mM Bis-Tris-HCl (pH 6.4), at 37°C) [Nencka 2007]; 0.00097 mM for 6-chloro-5-(4-fluorophenyl)pyrimidine-2,4(1H,3H)-dione (enzyme purified from placenta, in 20 mM Bis-Tris-HCl (pH 6.4), at 37°C) [Nencka 2007]; 0.00103 mM for 5-butyl-6-chloropyrimidine-2,4(1H,3H)-dione (enzyme purified from V79 cells, in 20 mM Bis-Tris-HCl (pH 6.4), at 37°C) [Nencka 2007]; 0.00106 mM for 6-chloro-5-hexylpyrimidine-2,4(1H,3H)-dione (enzyme purified from V79 cells, in 20 mM Bis-Tris-HCl (pH 6.4), at 37°C) [Nencka 2007]; 0.00117 mM for 6-chloro-5-[(1E)-prop-1-en-1-yl]pyrimidine-2,4(1H,3H)-dione (enzyme purified from V79 cells, in 20 mM Bis-Tris-HCl (pH 6.4), at 37°C) [Nencka 2007]; 0.00121 mM for 6-chloro-5-[(1E)-prop-1-en-1-yl]pyrimidine-2,4(1H,3H)-dione (enzyme purified from placenta, in 20 mM Bis-Tris-HCl (pH 6.4), at 37°C) [Nencka 2007]; 0.00121 mM for 6-bromo-5-phenylpyrimidine-2,4(1H,3H)-dione (enzyme purified from placenta, in 20 mM Bis-Tris-HCl (pH 6.4), at 37°C) [Nencka 2007]; 0.00121 mM for 6-bromo-5-phenylpyrimidine-2,4(1H,3H)-dione (enzyme purified from V79 cells, in 20 mM Bis-Tris-HCl (pH 6.4), at 37°C) [Nencka 2007]; 0.00127 mM for 6-chloro-5-(3,5-dimethylphenyl)pyrimidine-2,4(1H,3H)-dione (enzyme purified from placenta, in 20 mM Bis-Tris-HCl (pH 6.4), at 37°C) [Nencka 2007]; 0.0016 mM for 6-chloro-5-heptylpyrimidine-2,4(1H,3H)-dione (enzyme purified from placenta, in 20 mM Bis-Tris-HCl (pH 6.4), at 37°C) [Nencka 2007]; 0.00165 mM for 5-butyl-6-chloropyrimidine-2,4(1H,3H)-dione (enzyme purified from placenta, in 20 mM Bis-Tris-HCl (pH 6.4), at 37°C) [Nencka 2007]; 0.00174 mM for 6-chloro-5-(3,5-dimethylphenyl)pyrimidine-2,4(1H,3H)-dione (enzyme purified from V79 cells, in 20 mM Bis-Tris-HCl (pH 6.4), at 37°C) [Nencka 2007]; 0.00179 mM for 6-chloro-5-hexylpyrimidine-2,4(1H,3H)-dione (enzyme purified from placenta, in 20 mM Bis-Tris-HCl (pH 6.4), at 37°C) [Nencka 2007]; 0.00301 mM for 6-chloro-5-pyridin-3-ylpyrimidine-2,4(1H,3H)-dione hydrochloride (enzyme purified from V79 cells, in 20 mM Bis-Tris-HCl (pH 6.4), at 37°C) [Nencka 2007]; 0.00309 mM for 6-chloro-5-pentylpyrimidine-2,4(1H,3H)-dione (enzyme purified from placenta, in 20 mM Bis-Tris-HCl (pH 6.4), at 37°C) [Nencka 2007]
Ki in Homo sapiens: 0.00334 mM for 6-chloro-5-(1-methylethenyl)pyrimidine-2,4(1H,3H)-dione (enzyme purified from V79 cells, in 20 mM Bis-Tris-HCl (pH 6.4), at 37°C) [Nencka 2007]; 0.00367 mM for 6-chloro-5-pentylpyrimidine-2,4(1H,3H)-dione (enzyme purified from V79 cells, in 20 mM Bis-Tris-HCl (pH 6.4), at 37°C) [Nencka 2007]; 0.00394 mM for 6-chloro-5-(2-naphthyl)pyrimidine-2,4(1H,3H)-dione (enzyme purified from placenta, in 20 mM Bis-Tris-HCl (pH 6.4), at 37°C) [Nencka 2007]; 0.00399 mM for 6-chloro-5-pyridin-3-ylpyrimidine-2,4(1H,3H)-dione hydrochloride (enzyme purified from placenta, in 20 mM Bis-Tris-HCl (pH 6.4), at 37°C) [Nencka 2007]; 0.00402 mM for 6-chloro-5-propylpyrimidine-2,4(1H,3H)-dione (enzyme purified from placenta, in 20 mM Bis-Tris-HCl (pH 6.4), at 37°C) [Nencka 2007]; 0.00455 mM for 5-benzyl-6-chloropyrimidine-2,4(1H,3H)-dione (enzyme purified from placenta, in 20 mM Bis-Tris-HCl (pH 6.4), at 37°C) [Nencka 2007]; 0.00459 mM for 6-chloro-5-(2-naphthyl)pyrimidine-2,4(1H,3H)-dione (enzyme purified from V79 cells, in 20 mM Bis-Tris-HCl (pH 6.4), at 37°C) [Nencka 2007]; 0.00465 mM for 6-chloro-5-heptylpyrimidine-2,4(1H,3H)-dione (enzyme purified from V79 cells, in 20 mM Bis-Tris-HCl (pH 6.4), at 37°C) [Nencka 2007]; 0.0051 mM for 6-chloro-5-(1-methylethenyl)pyrimidine-2,4(1H,3H)-dione (enzyme purified from placenta, in 20 mM Bis-Tris-HCl (pH 6.4), at 37°C) [Nencka 2007]; 0.00581 mM for 6-chloro-5-propylpyrimidine-2,4(1H,3H)-dione (enzyme purified from V79 cells, in 20 mM Bis-Tris-HCl (pH 6.4), at 37°C) [Nencka 2007]; 0.02 mM for 6-chloro-5-ethylpyrimidine-2,4(1H,3H)-dione (Km above 0.02 mM, enzyme purified from placenta, in 20 mM Bis-Tris-HCl (pH 6.4), at 37°C) [Nencka 2007]; 0.02 mM for 6-methyl-5-phenylpyrimidine-2,4(1H,3H)-dione (Km above 0.02 mM, enzyme purified from placenta, in 20 mM Bis-Tris-HCl (pH 6.4), at 37°C) [Nencka 2007]; 0.02 mM for 5-phenyl-6-pyrrolidin-1-ylpyrimidine-2,4(1H,3H)-dione (Km above 0.02 mM, enzyme purified from placenta, in 20 mM Bis-Tris-HCl (pH 6.4), at 37°C) [Nencka 2007]; 0.02 mM for 6-[(2-aminoethyl)amino]-5-phenylpyrimidine-2,4(1H,3H)-dione (Km above 0.02 mM, enzyme purified from placenta, in 20 mM Bis-Tris-HCl (pH 6.4), at 37°C) [Nencka 2007]; 0.02 mM for 6-chloro-5-ethylpyrimidine-2,4(1H,3H)-dione (Km above 0.02 mM, enzyme purified from V79 cells, in 20 mM Bis-Tris-HCl (pH 6.4), at 37°C) [Nencka 2007]; 0.02 mM for 6-methyl-5-phenylpyrimidine-2,4(1H,3H)-dione (Km above 0.02 mM, enzyme purified from V79 cells, in 20 mM Bis-Tris-HCl (pH 6.4), at 37°C) [Nencka 2007]
Ki in Homo sapiens: 0.02 mM for 5-phenyl-6-pyrrolidin-1-ylpyrimidine-2,4(1H,3H)-dione (Km above 0.02 mM, enzyme purified from V79 cells, in 20 mM Bis-Tris-HCl (pH 6.4), at 37°C) [Nencka 2007]; 0.02 mM for 6-[(2-aminoethyl)amino]-5-phenylpyrimidine-2,4(1H,3H)-dione (Km above 0.02 mM, enzyme purified from V79 cells, in 20 mM Bis-Tris-HCl (pH 6.4), at 37°C) [Nencka 2007]; 0.00077 mM for [(2S,3aR,4R,6R,6aR)-4-(5-chloro-2,4-dioxo-3,4-dihydropyrimidin-1(2H)-yl)-6-(hydroxymethyl)tetrahydrofuro[3,4-d][1,3]dioxol-2-yl]phosphonic acid [Panova 2008a]; 0.004 mM for [(2S,4R,5S)-5-(2,6-dioxo-3,6-dihydropyrimidin-1(2H)-yl)-3,4-dihydroxy-1,3-oxazolidin-2-yl]phosphonic acid [Panova 2008a]; 0.005 mM for [(3aR,4R,6R,6aR)-4-(2,4-dioxo-3,4-dihydropyrimidin-1(2H)-yl)-6-(hydroxymethyl)tetrahydrofuro[3,4-d][1,3]dioxol-2-yl]phosphonic acid [Panova 2008a]; 0.005 mM for hydrogen [[(1R,2S,4S)-2-(hydroxymethyl)-4-(5-methyl-2,6-dioxo-3,6-dihydropyrimidin-1(2H)-yl)pyrrolidinium-1-yl]methyl]phosphonate [Panova 2008a]; 0.01 mM for [(3aR,4R,6R,6aR)-4-(hydroxymethyl)-6-(5-methyl-2,4-dioxo-3,4-dihydropyrimidin-1(2H)-yl)tetrahydrofuro[3,4-d][1,3]dioxol-2-yl]phosphonic acid [Panova 2008a]; 0.01 mM for [[(3S,4R)-3-hydroxy-4-(5-methyl-2,4-dioxo-3,4-dihydropyrimidin-1(2H)-yl)pyrrolidin-1-yl]carbonyl]phosphonic acid [Panova 2008a]; 0.48 mM for 5-Iodouracil [Mitsiki 2009]; inhibition kinetics, overview [Jain 2010]; 0.000017 mM for 5-fluoro-6-[(2-aminoimidazol-1-yl)methyl]uracil [Jain 2010]; 0.013 mM for uridine (pH 6.0, recombinant enzyme) [Birck 2009]; 0.017 mM for 5-methyluridine (pH 6.0, recombinant enzyme) [Birck 2009]; inhibition kinetics [Oh 2019]; 0.00002 mM for 5-chloro-6-[1-(2-iminopyrrolidinyl)methyl] uracil hydrochloride (pH and temperature not specified in the publication) [de Moura Sperotto 2019]
IC50 in Homo sapiens: 0.077 mM for NSC 65043 (IC50: 0.077 mM) [McNally 2003]; 0.067 mM for 5'-O-trityl-inosine (i.e. KIN59, IC50: 0.067 mM, noncompetitively inhibits, when thymidine or phosphate is the variable substrate. Suppresses thymidine phosphorylase-triggered angiogenesis via a noncompetitive mechanism of action) [Liekens 2004]; 0.351 mM for KIN56 (IC50: 0.351 mM) [Liekens 2004]; 0.000019 mM for 6-[(2'-aminoimidazol-1'-yl)methyl]-5-bromouracil (IC50: 0.000019 mM) [Reigan 2005]; 0.000049 mM for 6-[(2'-aminoimidazol-1'-yl)methyl]-5-chlorouracil (IC50: below 0.000049 mM) [Reigan 2005]; 0.0001 mM for 6-[(2'-aminoimidazol-1'-yl)methyl]uracil (IC50: 0.0001 mM) [Reigan 2005]; 0.026 mM for 6-[(4'-aminoimidazol-1'-yl)methyl]-5-chlorouracil (IC50: 0.026 mM) [Reigan 2005]; 0.041 mM for 6-[(4'-aminoimidazol-1'-yl)methyl]-5-bromouracil (IC50: 0.041 mM) [Reigan 2005]; 0.115 mM for 5-chloro-6-[(2'-nitroimidazol-1'-yl)methyl]uracil (IC50: 0.115 mM) [Reigan 2005]; 0.143 mM for 6-[(4'-aminoimidazol-1'-yl)methyl]uracil (IC50: 0.143 mM) [Reigan 2005]; 0.16 mM for 5-bromo-6-[(2'-nitroimidazol-1'-yl)methyl]uracil (IC50: 0.16 mM) [Reigan 2005]; 0.181 mM for 5-bromo-6-[(4'-nitroimidazol-1'-yl)methyl]uracil (IC50: 0.181 mM) [Reigan 2005]; 0.2 mM for 5-chloro-6-[(4'-nitroimidazol-1'-yl)methyl]uracil (IC50: 0.2 mM) [Reigan 2005]; 0.2577 mM for 6-[(2'-nitroimidazol-1'-yl)methyl]uracil (IC50: 0.2577 mM) [Reigan 2005]; 0.5 mM for 6-[(4'-nitroimidazol-1'-yl)methyl]uracil (IC50: 0.5 mM) [Reigan 2005]; 0.017 mM for 5-bromo-6-[(3-methylimidazol-1-yl)methyl]uracil (IC50: 0.017 mM) [McNally 2007]; 0.018 mM for 5-chloro-6-[(3-methylimidazol-1-yl)methyl]uracil (IC50: 0.018 mM) [McNally 2007]; 0.035 mM for 5-chloro-6-(3'-methylimidazol-1-yl)uracil (IC50: 0.035 mM) [McNally 2007]; 0.038 mM for 5-bromo-6-(3'-methylimidazol-1-yl)uracil (IC50: 0.038 mM) [McNally 2007]; 0.042 mM for 6-[(3-methylimidazol-1-yl)methyl]uracil (IC50: 0.042 mM) [McNally 2007]; 0.06 mM for 6-[(3-methylimidazol-1-yl)methyl]thymine (IC50: 0.06 mM) [McNally 2007]; 0.11 mM for 6-(3-methylimidazol-1-yl)uracil (IC50: 0.110 mM) [McNally 2007]; 0.067 mM for 5'-O-trityl-inosine (IC50: 0.067 mM, reversible, noncmpetitive) [Liekens 2006]; 0.000023 mM for 5-chloro-6-[1-(2-iminopyrrolidinyl)methyl]uracilhydrochloride (in 0.1 M potassium phosphate buffer (pH 7.4), at 25°C) [Reigan 2008]; 0.0068 mM for 6-amino-5-bromouracil (in 0.1 M potassium phosphate buffer (pH 7.4), at 25°C) [Reigan 2008]; 0.045 mM for 7-deazaxanthine (in 0.1 M potassium phosphate buffer (pH 7.4), at 25°C) [Reigan 2008]

References:
[Miszczak-Zaborska 1997] Miszczak-Zaborska, E.; Wozniak, K. The activity of thymidine phosphorylase obtained from human uterine leiomyomas and studied in the presence of pyrimidine derivatives (1997), Z. Naturforsch. c, 52, 670-675.
[Miyadera 1995b] Miyadera, K.; Sumizawa, T.; Haraguchi, M.; Yoshida, H.; Konstanty, W.; Yamada, Y.; Akiyama, S. Role of thymidine phosphorylase activity in the angiogenic effect of platelet derived endothelial cell growth factor/thymidine phosphorylase (1995), Cancer Res., 55, 1687-1690.
[Klein 2001] Klein, R.S.; Lenzi, M.; Lim, T.H.; Hotchkiss, K.A.; Wilson, P.; Schwartz, E.L. Novel 6-substituted uracil analogs as inhibitors of the angiogenic actions of thymidine phosphorylase (2001), Biochem. Pharmacol., 62, 1257-1263.
[Focher 2001] Focher, F.; Spadari, S. Thymidine phosphorylase: a two-face janus in anticancer chemotherapy (2001), Curr. Cancer Drug Targets, 1, 141-153.
[McNally 2003] McNally, V.A.; Gbaj, A.; Douglas, K.T.; Stratford, I.J.; Jaffar, M.; Freeman, S.; Bryce, R.A. Identification of a novel class of inhibitor of human and Escherichia coli thymidine phosphorylase by in silico screening (2003), Bioorg. Med. Chem. Lett., 13, 3705-3709.
[Akiyama 2004] Akiyama, S.; Furukawa, T.; Sumizawa, T.; Takebayashi, Y.; Nakajima, Y.; Shimaoka, S.; Haraguchi, M. The role of thymidine phosphorylase, an angiogenic enzyme, in tumor progression (2004), Cancer Sci., 95, 851-857.
[De Bruin 2004] De Bruin, M.; Van Capel, T.; Smid, K.; Fukushima, M.; Hoekman, K.; Pinedo, H.M.; Peters, G.J. The effect of fluoropyrimidines with or without thymidine phosphorylase inhibitor on the expression of thymidine phosphorylase (2004), Eur. J. Pharmacol., 491, 93-99.
[Liekens 2004] Liekens, S.; Hernandez, A.I.; Ribatti, D.; De Clercq, E.; Camarasa, M.J.; Perez-Perez, M.J.; Balzarini, J. The nucleoside derivative 5'-O-trityl-inosine (KIN59)suppresses thymidine phosphorylase-triggered angiogenesis via a noncompetitive mechanism of action (2004), J. Biol. Chem., 279, 29598-29605.
[Reigan 2005] Reigan, P.; Edwards, P.N.; Gbaj, A.; Cole, C.; Barry, S.T.; Page, K.M.; Ashton, S.E.; Luke, R.W.; Douglas, K.T.; Stratford, I.J.; Jaffar, M.; Bryce, R.A.; Freeman, S. Aminoimidazolylmethyluracil analogues as potent inhibitors of thymidine phosphorylase and their bioreductive nitroimidazolyl prodrugs (2005), J. Med. Chem., 48, 392-402.
[Temmink 2007] Temmink, O.H.; de Bruin, M.; Turksma, A.W.; Cricca, S.; Laan, A.C.; Peters, G.J. Activity and substrate specificity of pyrimidine phosphorylases and their role in fluoropyrimidine sensitivity in colon cancer cell lines (2007), Int. J. Biochem. Cell Biol., 39, 565-575.
[Allan 2006] Allan, A.L.; Gladstone, P.L.; Price, M.L.; Hopkins, S.A.; Juarez, J.C.; Donate, F.; Ternansky, R.J.; Shaw, D.E.; Ganem, B.; Li, Y.; Wang, W.; Ealick, S. Synthesis and evaluation of multisubstrate bicyclic pyrimidine nucleoside inhibitors of human thymidine phosphorylase (2006), J. Med. Chem., 49, 7807-7815.
[McNally 2007] McNally, V.A.; Rajabi, M.; Gbaj, A.; Stratford, I.J.; Edwards, P.N.; Douglas, K.T.; Bryce, R.A.; Jaffar, M.; Freeman, S. Design, synthesis and enzymatic evaluation of 6-bridged imidazolyluracil derivatives as inhibitors of human thymidine phosphorylase (2007), J. Pharm. Pharmacol., 59, 537-547.
[Liekens 2006] Liekens, S.; Balzarini, J.; Hernandez, A.I.; De Clercq, E.; Priego, E.M.; Camarasa, M.J.; Perez-Perez, M.J. Thymidine phosphorylase is noncompetitively inhibited by 5-O-trityl-inosine (KIN59) and related compounds (2006), Nucleosides Nucleotides Nucleic Acids, 25, 975-980.
[Reigan 2008] Reigan, P.; Gbaj, A.; Stratford, I.J.; Bryce, R.A.; Freeman, S. Xanthine oxidase-activated prodrugs of thymidine phosphorylase inhibitors (2008), Eur. J. Med. Chem., 43, 1248-1260.
[Nencka 2007] Nencka, R.; Votruba, I.; Hrebabecky, H.; Jansa, P.; Tloustova, E.; Horska, K.; Masojidkova, M.; Holy, A. Discovery of 5-substituted-6-chlorouracils as efficient inhibitors of human thymidine phosphorylase (2007), J. Med. Chem., 50, 6016-6023.
[Panova 2008a] Panova, N.; Kosiova, I.; Petrova, M.; Vanek, V.; Liboska, R.; Kovackova, S.; Kocalka, P.; Kralikova, S.; Tocik, Z.; Pav, O.; Paces, O.; Rejman, D.; Rosenberg, I. Nucleoside phosphonic acids in thymidine phosphorylase inhibition: structure-activity relationship (2008), Nucleic Acids Symp. Ser., 52, 665-666.
[Mitsiki 2009] Mitsiki, E.; Papageorgiou, A.C.; Iyer, S.; Thiyagarajan, N.; Prior, S.H.; Sleep, D.; Finnis, C.; Acharya, K.R. Structures of native human thymidine phosphorylase and in complex with 5-iodouracil (2009), Biochem. Biophys. Res. Commun., 386, 666-670.
[Jain 2010] Jain, H.V.; Rasheed, R.; Kalman, T.I. The role of phosphate in the action of thymidine phosphorylase inhibitors: implications for the catalytic mechanism (2010), Bioorg. Med. Chem. Lett., 20, 1648-1651.
[Birck 2009] Birck, M.; Clinch, K.; Gainsford, G.; Schramm, V.; Tyler, P. Syntheses of 5-chlorouracils/thymines with 1-[phosphono(methyl/difluoromethyl)]-1,2-unsaturated-moiety-substituted methyl groups at N(1) and human thymidine phosphorylase inhibitory activity (2009), Helv. Chim. Acta, 92, 823-838.
[Bera 2016] Bera, H.; Chigurupati, S. Recent discovery of non-nucleobase thymidine phosphorylase inhibitors targeting cancer (2016), Eur. J. Med. Chem., 124, 992-1003 .
[Zhao 2018] Zhao, S.; Li, K.; Jin, Y.; Lin, J. Synthesis and biological evaluation of novel 1-(aryl-aldehyde-oxime)uracil derivatives as a new class of thymidine phosphorylase inhibitors (2018), Eur. J. Med. Chem., 144, 41-51 .
[Tampellini 2018] Tampellini, M.; Bironzo, P.; Di Maio, M.; Scagliotti, G.V. Thymidine phosphorylase the unforeseen driver in colorectal cancer treatment? (2018), Future Oncol., 14, 1223-1231 .
[Oh 2019] Oh, T.; El Kouni, M.H. Kinetics mechanism and regulation of native human hepatic thymidine phosphorylase (2019), Int. J. Biochem. Cell Biol., 110, 122-129 .
[de Moura Sperotto 2019] de Moura Sperotto, N.D.; Deves Roth, C.; Rodrigues-Junior, V.S.; Ev Neves, C.; Reisdorfer Paula, F.; da Silva Dadda, A.; Bergo, P.; Freitas de Freitas, T.; Souza Macchi, F.; Moura, S.; Duarte de Souza, A.P.; Campos, M.M.; Valim Bizarro, C.; Santos, D.S.; Basso, L.A.; Machado, P. Design of novel inhibitors of human thymidine phosphorylase synthesis, enzyme inhibition, in vitro toxicity, and impact on human glioblastoma cancer (2019), J. Med. Chem., 62, 1231-1245 .
[Zaman 2019b] Zaman, K.; Rahim, F.; Taha, M.; Wadood, A.; Shah, S.A.A.; Ahmed, Q.U.; Zakaria, Z.A. Synthesis of new isoquinoline-base-oxadiazole derivatives as potent inhibitors of thymidine phosphorylase and molecular docking study (2019), Sci. Rep., 9, 16015 .
[Bajaj 2021] Bajaj, S.; Kumar, M.S.; Tinwala, H.; Yc, M. Design, synthesis, modelling studies and biological evaluation of 1,3,4-oxadiazole derivatives as potent anticancer agents targeting thymidine phosphorylase enzyme (2021), Bioorg. Chem., 111, 104873.
[Li 2021] Li, W.; Yue, H. Thymidine phosphorylase is increased in COVID-19 patients in an acuity-dependent manner (2021), Front. Med., 8, 653773.